LINC01372 (Homo sapiens): relations recorded in Comparative Toxicogenomics Database

LINC01372 is affected by Lactic Acid [PMID 30851411]; triclosan [PMID 30510588].